SynGO synapse annotation of Nlgn2
Organism: Rattus norvegicus
Type: Gene Ontology causal activity model
Rationale: Fig.4: "Ultrastructural localization of NL2 by postembedding immunogold labeling with an anti-NL2 antibody" - "At the ultrastructural level, NL2 immunogold labeling was associated with the plasma membrane at symmetric synapses (Fig. 4G) and to a lesser extent within dendrites, often onto tubular structures close to synapses" Fig.5: "Synaptic localization of NL2 in the cerebellar cortex" - "NL2-positive structures were exactly facing synaptophysin-labeled presynaptic compartments (Fig. 5A)." - "In regions known to receive GABAergic innervation, such as Purkinje cell bodies, NL2 puncta were not colocalized with vGlut1 (Fig. 5B), whereas vGAT labeling was found always directly adjacent to NL2 (Fig. 5C). Likewise, the abundance, distribution, shape, and size of NL2-positive puncta in the glomeruli closely correlated with the vGAT staining (Fig. 5C)." Fig.6: "Distribution of NL2 at inhibitory postsynapses in mature cultured hippocampal neurons" Fig.8: "Appearance of NL2 clusters and inhibitory synaptic markers during the development of hippocampal neurons in culture.". Experimental description: - EM: "After perfusion with a 4% paraformaldehyde/0.5% glutaraldehyde fixative, samples from different rat brain regions ..." - in situ confocal: "Rat brain sections were costained for NL2 and synaptophysin..."
Gene products: Nlgn2

Annotated activities:
1. activity of Nlgn2 [cell-based assay, confocal microscopy, electron microscopy, immunodetection assay: PMID 15540461]
   occurs in: postsynaptic specialization membrane (part of GABA-ergic synapse (part of hippocampal formation)) [PMID 15540461]

2. activity of Nlgn2 [cell-based assay, confocal microscopy, electron microscopy, immunodetection assay: PMID 15540461]
   occurs in: postsynaptic specialization membrane (part of GABA-ergic synapse (part of cerebellum)) [PMID 15540461]